Target: CHEBI:166824+CHEBI:53000+HLA-DOB+HLA-DPA1
Organism: Homo sapiens
Identifier: complex of CHEBI:166824_CHEBI:53000_P13765_P20036

Regulation collected from pathway and interaction resources:
1. LAG3 (Lymphocyte activation gene 3 protein) inhibits CHEBI:166824+CHEBI:53000+HLA-DOB+HLA-DPA1 [SIGNOR; PMID 35413245]